MNXR170025: reaction in the MetaNetX namespace

Reaction: D-erythrulose = D-threose
Mass and charge balanced.
Compounds:
- D-erythrulose (MNXM3572; chebi:16023), C4H8O4, charge 0, SMILES O=C(CO)[C@H](O)CO
- D-threose (MNXM741633; chebi:28587), C4H8O4, charge 0, SMILES O=C[C@@H](O)[C@H](O)CO

The same reaction in each source database:
- Rhea 53280: D-threose = D-erythrulose
